Caption: Signal transduction pathway of growth factor (a type of extracellular ligand)
Paper: Molecular concept in human oral cancer. Akhilesh Krishna, et al. Natl J Maxillofac Surg. 2015 Jan-Jun;6(1):9-15. PMC4668742, F2
Pathway figure: Signal transduction pathway of growth factor (a type of extracellular ligand)
